formyltetrahydrofolate deformylase (purU1, PA4314)

Organism: Pseudomonas aeruginosa PAO1
Location: Cytoplasmic
General function: nucleotide metabolic process, carboxylic acid metabolic process, glyoxylate metabolic process, biosynthetic process, 'de novo' IMP biosynthetic process, metabolic process
Specific function: exodeoxyribonuclease V activity, hydroxymethyl-, formyl- and related transferase activity, formyltetrahydrofolate deformylase activity, amino acid binding

Gene Ontology:
Function: exodeoxyribonuclease V activity; hydroxymethyl-, formyl- and related transferase activity; formyltetrahydrofolate deformylase activity; amino acid binding
Process: nucleotide metabolic process; carboxylic acid metabolic process; glyoxylate metabolic process; biosynthetic process; 'de novo' IMP biosynthetic process; metabolic process